# References for The SdpC (Peptide-Antibiotic Killer Factor) Immunity Protein, SdpI (SdpI) Family (TC 9.A.32)

Butcher, B.G. and J.D. Helmann. (2006). Identification of Bacillus subtilis sigma-dependent genes that provide intrinsic resistance to antimicrobial compounds produced by Bacilli. Mol. Microbiol. 60: 765-782.
Ellermeier, C.D., E.C. Hobbs, J.E. Gonzalez-Pastor, and R. Losick. (2006). A three-protein signaling pathway governing immunity to a bacterial cannibalism toxin. Cell 124: 549-559.
Povolotsky, T.L., E. Orlova, D.G. Tamang, and M.H. Saier, Jr. (2010). Defense against cannibalism: the SdpI family of bacterial immunity/signal transduction proteins. J. Membr. Biol. 235: 145-162.